Ligand: tesevatinib
Type: synthetic organic

Targets:
- EPH receptor B4 [EPHB4] (inhibitor, inhibition; pIC50 8.9; human; PMID 17575237)
- epidermal growth factor receptor [EGFR] (inhibitor, inhibition; pIC50 9.5; human; PMID 17575237)
- erb-b2 receptor tyrosine kinase 2 [ERBB2] (inhibitor, inhibition; pIC50 7.8; human; PMID 17575237)
- fms related receptor tyrosine kinase 4 [FLT4] (inhibitor, inhibition; pIC50 8.1; human; PMID 17575237)
- kinase insert domain receptor [KDR] (inhibitor, inhibition; pIC50 8.8; human; PMID 17575237)